Regulon: IscR regulon
Species: Sphingomonas wittichii RW1
Database: RegPrecise 3
Biological process: Iron-sulfur cluster biogenesis
Effector: Iron-sulfur cluster redox state
Regulator family: Rrf2
Regulator locus tag: Swit_2919
Regulog: IscR - Sphingomonadales
Regulator type: Transcription factor
Regulation mode: activator (repressor)
Size: 7 genes in 1 operons
Method: comparative genomics reconstruction; positions are relative to the first gene's start codon

Regulated operons:
- iscR-sufB-sufC-sufD-sufS-sufT-sufA. Site: CAATCGGATCGAATCAGTCCGATTG at -38 (score 6.7). Genes: iscR (Swit_2919): Iron-sulfur cluster regulator IscR; sufB (Swit_2918): Iron-sulfur cluster assembly protein SufB; sufC (Swit_2917): Iron-sulfur cluster assembly ATPase protein SufC; sufD (Swit_2916): Iron-sulfur cluster assembly protein SufD; sufS (Swit_2915): Cysteine desulfurases, SufS subfamily; sufT (Swit_2914): Iron sulfur cluster assembly protein SufT; sufA (Swit_2913): Iron binding protein SufA for iron-sulfur cluster assembly.
